MFS transporter, UMF1 family
KEGG ortholog K06902
Symbol: UMF1

## Pathways
Autophagy - yeast (map04138)

## Functional classification
KEGG Orthology (KO) > Brite Hierarchies > Protein families: genetic information processing > Membrane trafficking
KEGG Orthology (KO) > Brite Hierarchies > Protein families: signaling and cellular processes > Transporters
Membrane trafficking > Autophagy > Other autophagy associated proteins > Others
Transporters > Major facilitator superfamily (MFS) > Unknown transporters > Unknown major facilitator-1 (UMF1)

## Genes in model organisms
Saccharomyces cerevisiae (budding yeast): ATG22
Bacillus subtilis subsp. subtilis 168: yxiO
Schizosaccharomyces pombe (fission yeast): atg22
Mycobacterium tuberculosis H37Rv: Rv2508c

## Cross-references
COG: COG2270
TC: 2.A.1.24 9.A.15.1

## References
Yang Z et al. Atg22 recycles amino acids to link the degradative and recycling functions of autophagy. Mol Biol Cell 17:5094-104 (2006) doi:10.1091/mbc.E06-06-0479
